SLC16A7 (Homo sapiens): relations recorded in HumanCyc
Pathway Commons derived these pairs by rule from the database's reactions. Any PMIDs belong to those reactions, and may not test the pair.

SLC16A7 catalyses a step that precedes the step catalysed by AACS [PMID 7835905, 8476015, 9425115, 9508842, 9649795, 9786900 and 5 more]; ACSS1; ACSS2 [PMID 10843999]; ACSS3; AGXT [PMID 6783036, 9783918, 9786900, 10960483, 12705896, 12739169]; AGXT2 [PMID 9786900]; BDH1 [PMID 1639787]; BDH2 [PMID 16380372]; GPT [PMID 1931970, 7835905, 8476015, 9425115, 9508842, 9649795 and 7 more]; GPT2 [PMID 7835905, 8476015, 9425115, 9508842, 9649795, 9786900 and 6 more]; LDHA [PMID 10108, 21765, 2440048, 7835905, 8476015, 9425115 and 13 more]; LDHAL6A [PMID 10108, 21765, 2440048, 7835905, 8476015, 9425115 and 12 more]; LDHAL6B [PMID 10108, 21765, 2440048, 7835905, 8476015, 9425115 and 12 more]; LDHB [PMID 10108, 21765, 2440048, 7835905, 8476015, 9425115 and 13 more]; LDHC [PMID 9786900, 11276087]; OXCT1 [PMID 6016620]; TYW1 [PMID 9786900]; VDAC1 [PMID 9786900, 23233904]; VDAC2 [PMID 9786900]; VDAC3 [PMID 9786900].
SLC16A7 controls transport of the chemical acetate; acetoacetate [PMID 7835905, 8476015, 9425115, 9508842, 9649795, 9786900 and 4 more]; lactate; monocarboxylic acid anion; poly[(R)-3-hydroxybutanoate]; pyruvate [PMID 7835905, 8124722, 8476015, 9425115, 9508842, 9649795 and 14 more].